L-arginine biosynthesis II (acetyl cycle)

Organism: Arabidopsis thaliana
Source: AraCyc PMN 17

Identifier: ARGSYNBSUB-PWY
Pathway class: L-arginine Biosynthesis
Linked pathways: L-arginine -> urea cycle -> nitric oxide biosynthesis II (mammals)
References: PMID 16122935, 12633501, 3534538, 16585758, 23434852, 1339419, 10931207, 9428669, 1649049, 11553611, 8798783, 14563547, 15289616

Summary:
Supporting evidence for this pathway in Arabidopsis thaliana col: This pathway is on the list of Common Viridiplantae Pathways (CVP) generated for the COMET project, which includes pathways that are thought to be present in all or most Viridiplantae species including algae. All UPP pathways are automatically imported into databases regardless of Pathologic predictions. Summary from MetaCyc: General Background Arginine biosynthesis is notable for its complexity and variability at the genetic level, and by its connection with several other pathways, such as pyrimidine and polyamine biosynthesis, and certain degradative pathways. The initial steps of the arginine biosynthetic pathways proceed via N-acetylated intermediates. The presumed reason for this is that the acetylation prevents the spontaneous cyclization of glutamate derivatives, which leads to proline biosynthesis, thus keeping the two pathways separate [PMID 12633501]. A variation of the pathway found in some archaebacteria and hyperthermophilic bacteria utilizes a dedicated carrier protein to protect the intermediates instead of acetylation. Several alternative arginine biosynthetic pathways have evolved in bacteria: In L-arginine biosynthesis I (via L-ornithine), which is not very common, the key intermediate N-acetyl-L-glutamate (NAG) is formed by the enzyme EC 2.3.1.1. A second key intermediate downstream, N-acetyl-L-ornithine, is hydrolyzed by the enzyme EC 3.5.1.16, releasing acetate, and forming the arginine precursor L-ornithine. In L-arginine biosynthesis II (acetyl cycle)), which is found in most of the prokaryotic and eukaryotic microbes investigated up to now, the two reactions mentioned above are linked: the acetyl group which is removed from N-acetyl-L-ornithine is recycled onto glutamate, regenerating N-acetyl-L-glutamate (NAG). This recycling is performed by the enzyme EC 2.3.1.35. This pathway is considered more evolved, since the overall reaction is energetically more favorable [PMID 3534538]. The variant L-arginine biosynthesis III (via N-acetyl-L-citrulline) is found in several eubacteria. While in the two pathways mentioned above N-acetyl-L-ornithine is deacetylate to L-ornithine, which is subsequntly transcarbamoylated to form L-citrulline, in this variant N-acetyl-L-ornithine is not deacetylated. Instead, it is transcarbamoylated directly by the enzyme EC 2.1.3.9, resulting in N-acetyl-L-citrulline. The enzyme acetylornithine deacetylase can accept N-acetyl-L-citrulline as a substrate, and deacetylates it into L-citrulline [PMID 16585758]. The variant L-arginine biosynthesis IV (archaea), which has been described in the archaebacterium Sulfolobus acidocaldarius, involves early intermediates that are protected not by acetylation but by a carrier protein (the LysW lysine-biosynthesis-protein LysW), which participates in the biosynthesis of both L-arginine and L-leucine in these organsims [PMID 23434852]. About This Pathway The cyclic pathway for arginine biosynthesis has been demonstrated in many organisms, including the prokaryotes Bacillaceae, pseudomonads, cyanobacteria, photosynthetic bacteria and archaea, as well as eukaryotic organisms such as Saccharomyces cerevisiae, Neurospora sp., and Chlamydomonas sp. Organisms that employ this pathway possess the the enzyme EC 2.3.1.35 (argJ, ARG7). This enzyme catalyzes the transfer of the acetyl group from N-acetyl-L-ornithine to L-glutamate, generating L-ornithine and N-acetyl-L-glutamate (NAG). Since the latter is the substrate for another enzyme in this pathway, EC 2.7.2.8 (encoded by argB), which catalyzes a previous step, this reaction effectively converts the otherwise linear pathway to a cyclical pathway [PMID 8025667]. While most of the N-acetyl-L-glutamate in these organisms is generated by EC 2.3.1.35, some of it is still generated by EC 2.3.1.1 (encoded by argA), which fulfils an anaplerotic (replenishment of pathway intermediates) role to replenish N-acetyl-L-glutamate that is lost due to degradation or cell division [PMID 12633501]. Some bacteria, such as Bacillus sp. [PMID 8473852], Neisseria gonorrhoeae [PMID 1339419], Thermotoga neapolitana [PMID 10931207] as well as the yeast Saccharomyces cerevisiae [PMID 9428669], have a bifunctional enzyme that has the activities of both EC 2.3.1.35, and EC 2.3.1.1. In these organisms, both N-acetyl-L-ornithine and acetyl-CoA can be used as acetyl donors for formation of N-acetyl-L-glutamate. However, these organisms still possess separate EC 2.3.1.1 (NAGS) enzymes (argA, ARG2) genes. The biological role of duplicate NAGS activity in these organisms remains to be elucidated [PMID 12633501]. Additional yeast-specific info from the Saccharomyces cerevisiae Genome Database: The first five steps of arginine biosynthesis in S. cerevisiae take place in the mitochondrion [PMID 11553611]. This part of the pathway is known as the acetylated derivatives cycle because the acetyl group that is added to L-glutamate in the first step of the pathway is recycled via N-acetylglutamate generated in the fifth step. The enzymes that catalyze the second and third steps are encoded by a single gene (ARG5,6) that is translated into a pre-protein which is imported into mitochondria and cleaved there to yield two enzymes, N-acetylglutamate kinase and N-acetylglutamyl-phosphate reductase [PMID 1649049]. These enzymes form a complex with each other and with N-acetylglutamate synthase, the first enzyme in the pathway, which may have implications for regulation of their activity [PMID 11553611]. The mitochondrial steps of the arginine biosynthesis pathway result in the formation of ornithine, which is exported to the cytoplasm by the transporter Ort1p [PMID 8798783]. In the cytoplasm, L-ornithine is converted to L-arginine in three reactions mediated by ornithine carbamoyltransferase, arginosuccinate synthase, and argininosuccinate lyase. Transcription of genes of the arginine biosynthetic pathway, as well as of other amino acid biosynthetic pathways, is activated by the transcription factor Gcn4p under conditions of amino acid starvation [PMID 11390663]. Transcription of ARG1, ARG3, ARG5,6, and ARG8 is also repressed in the presence of arginine by the ArgR/Mcm1p complex, which consists of Arg80p, Arg81p, Arg82p, and Mcm1p [PMID 14563547]. The transcriptional activator Gcn4p interacts with subunits of the ArgR/Mcm1p repressor, allowing for fine-tuning of transcriptional control in response to arginine availability [PMID 15289616].

Reactions in order:
1. ammonium + L-glutamate + ATP => H+ + L-glutamine + ADP + phosphate (EC 6.3.1.2; GLUTAMINESYN-RXN)
   enzyme: glutamine synthetase, encoded by GLN1;2 (AT1G66200.3)
   enzyme: glutamate-ammonia ligase, encoded by GLN1;5 (AT1G48470); located in cytosol
   follows step 2
2. 2 ATP + L-glutamine + hydrogen carbonate + H2O => L-glutamate + carbamoyl phosphate + 2 ADP + phosphate + 2 H+ (EC 6.3.5.5; CARBPSYN-RXN)
   no enzyme is linked to this step in the database
3. acetyl-CoA + L-glutamate => N-acetyl-L-glutamate + coenzyme A + H+ (EC 2.3.1.1; N-ACETYLTRANSFER-RXN)
   enzyme: amino-acid N-acetyltransferase, encoded by AT2G37500, AT5G67430, AT1G60000, AT4G37670, AT2G22910, AT2G22905
4. L-glutamate + N-acetyl-L-ornithine => N-acetyl-L-glutamate + L-ornithine (EC 2.3.1.35; GLUTAMATE-N-ACETYLTRANSFERASE-RXN)
   enzyme: glutamate N-acetyltransferase, encoded by AT2G37500, AT1G60000
   follows step 2
5. N-acetyl-L-glutamate + ATP <=> N-acetylglutamyl-phosphate + ADP (EC 2.7.2.8; ACETYLGLUTKIN-RXN)
   enzyme: acetylglutamate kinase, encoded by AT3G57560
   follows step 3
6. H+ + N-acetylglutamyl-phosphate + NADPH <=> N-acetyl-L-glutamate 5-semialdehyde + NADP+ + phosphate (EC 1.2.1.38; N-ACETYLGLUTPREDUCT-RXN)
   enzyme: N-acetyl-gamma-glutamyl-phosphate reductase, encoded by AT2G19940
7. L-glutamate + N-acetyl-L-glutamate 5-semialdehyde <=> N-acetyl-L-ornithine + 2-oxoglutarate (EC 2.6.1.11; ACETYLORNTRANSAM-RXN)
   enzyme: acetylornithine transaminase, encoded by AT1G80600
8. L-ornithine + carbamoyl phosphate <=> H+ + L-citrulline + phosphate (EC 2.1.3.3; ORNCARBAMTRANSFER-RXN)
   enzyme: ornithine carbamoyltransferase, gene not recorded; located in mitochondrion
   enzyme: ornithine carbamoyltransferase, encoded by OTC (AT1G75330); evidence: PMID 10561504. Note: The cDNA encoding for ornithine carbamoyltransferase (OTC) has been identified from a T-DNA-tagged mutant. This mutant is sensitive to ornithine which accumulates due to a partial loss of function of the mutant allele of the OTC gene. The OTC gene overlaps with another, unrelated gene (AUL1), one of the rare cases of gene convergence observed in Arabidopsis thaliana [PMID 10561504].
9. L-aspartate + L-citrulline + ATP => H+ + L-arginino-succinate + pyrophosphate + AMP (EC 6.3.4.5; ARGSUCCINSYN-RXN)
   enzyme: argininosuccinate synthase, encoded by AT4G24830
10. L-arginino-succinate <=> L-arginine + fumarate (EC 4.3.2.1; ARGSUCCINLYA-RXN)
   enzyme: argininosuccinate lyase, encoded by AT5G10920
   enzyme: argininosuccinate lyase, gene not recorded; inhibited by L-arginino-succinate; evidence: PMID 17651442. Note: The enzymatic activity reversibly converting argininosuccinate to arginine and fumarate, i.e. argininosuccinate lyase (EC 4.3.2.1) has been identified and partially purified from leaves of Arabidopsis thaliana. It has been established that the enzyme is dependent on fumarate and that the forward reaction is favored forming arginine and fumarate [PMID 17651442].

Genes (16): GSR2, GLN1;5, AT2G37500, AT5G67430, AT1G60000, NAGS2, NAGS1, AT2G22905, NAGK, AT2G19940, WIN1, OTC, AT4G24830, AT5G10920, CARB, CARA
